# forkhead box protein F
KEGG ortholog K09399
Symbol: FOXF

Diseases
- Alveolar capillary dysplasia with misalignment of pulmonary veins (H00830)

Functional classification
- KEGG Orthology (KO) > Brite Hierarchies > Protein families: genetic information processing > Transcription factors
- Transcription factors > Eukaryotic type > Helix-turn-helix > Fork head/winged helix other regulators

Genes in model organisms
- Homo sapiens (human): FOXF1, FOXF2
- Mus musculus (house mouse): Foxf2, Foxf1
- Caenorhabditis elegans (nematode): let-381
- Rattus norvegicus (rat): Foxf2, Foxf1
- Danio rerio (zebrafish): foxf2b, foxf2a, foxf1

References
- Ormestad M et al. Foxf1 and Foxf2 control murine gut development by limiting mesenchymal Wnt signaling and promoting extracellular matrix production. Development 133:833-43 (2006) doi:10.1242/dev.02252
